MNXR103207: Prostaglandin I2(1-) exchange

Reaction: prostaglandin I2 (MNXM1197) [side 1] = prostaglandin I2 (MNXM1197) [side 2]
Mass and charge balanced. Transport between compartments.
Compounds:
- prostaglandin I2 (MNXM1197; chebi:57403), C20H31O5, charge -1, SMILES CCCCC[C@H](O)/C=C/[C@@H]1[C@H]2C/C(=C/CCCC(=O)[O-])O[C@H]2C[C@H]1O

The same reaction in each source database:
- BiGG EX_prostgi2_e (Prostaglandin I2(1-) exchange): Prostaglandin I2 [model boundary] = Prostaglandin I2 [extracellular]
- BiGG PROSTGI2tr (Prostaglandin I2 transport (ER)): Prostaglandin I2 [endoplasmic reticulum] = Prostaglandin I2 [cytosol]
- BiGG r2369 (Organic anion transporter 5 Utilized transport): Prostaglandin I2 [cytosol] = Prostaglandin I2 [extracellular]
